Mechanisms of action of lactic acid bacteria in pathways of apoptosis
The Role of Probiotics in Cancer Prevention. Katarzyna Śliżewska, et al. Cancers (Basel). 2021 Jan;13(1):20. PMC7793079, F3

Potential mechanisms of action of lactic acid bacteria in pathways of apoptosis [,]. The extrinsic pathway is initiated by FAS ligand-induced activation of death receptors on the cell membrane (e.g., TNF—tumor necrosis factor). The intrinsic pathway is induced radiotherapy and chemotherapy. The mitochondrial localization and activation of Bax and Bak are required in the intrinsic pathway. However, it can be prevented by pharmacologic inhibitors or anti-apoptotic Bcl-2 family proteins. Lactic acid bacteria can enhance the apoptosis induction through 5-fluorouracile (5-FU) that can induce the activation of autophagic cell death promoted by the induction of Beclin-1 and GRP78 or Bcl-2 and Bak. Moreover, LAB may act to prevent cancer via downregulating NF-κB-dependent gene products which regulate cell survival (Bcl-2, Bcl-xl) and proliferation (Cox-2, cyclin D1). Symbols: →activation; →inhibition.

Possible Homo sapiens genes, matched automatically to the figure's text: LAT2, FAS, FASN, TNF, NFKB1, CASP1, CASP2, CASP4, CASP5, CASP6, CASP8, CASP9, CASP10, CASP12, CASP14, CASP3, CASP7, CHMP2A, CXCL13, ALPI, ALPP, CD47, IAPP, MAGT1
